Curated chemical-gene interactions, Comparative Toxicogenomics Database
Organism: Mus musculus

The compound results in increased expression of mRNA:
- Cox4i1, Nrf1 (PMID 11784294)

The compound affects the localization of protein:
- App (PMID 18949129)

The compound results in increased expression of protein:
- Srxn1 (PMID 27358234)

Interactions in context:
- the compound affects the reaction [APP protein affects the abundance of Calcium] (PMID 18949129)
- [the compound co-treated with Dietary Fats] affects the expression of CIDEA mRNA (PMID 24872412)
- [the compound co-treated with Dietary Fats] affects the expression of COX8B mRNA (PMID 24872412)
- [the compound co-treated with Dietary Fats] affects the expression of DIO2 mRNA (PMID 24872412)
- [the compound co-treated with Dietary Fats] affects the expression of FGF21 mRNA (PMID 24872412)
- the compound promotes the reaction [KCNJ11 protein results in increased transport of Potassium] (PMID 15949470)
- Glyburide inhibits the reaction [the compound promotes the reaction [KCNJ11 protein results in increased transport of Potassium]] (PMID 15949470)
- [the compound co-treated with Dietary Fats] affects the expression of LEP mRNA (PMID 24872412)
- [the compound co-treated with Dietary Fats] affects the expression of PRDM16 mRNA (PMID 24872412)
- [the compound co-treated with Dietary Fats] affects the expression of SCD1 mRNA (PMID 24872412)
- [the compound co-treated with Dietary Fats] affects the expression of UCP1 mRNA (PMID 24872412)

Effects on cell and tissue processes:
- the compound inhibits the reaction [Oligomycins promotes the reaction [Glucose results in decreased aerobic respiration]], in Macrophages, Cells, Cultured (PMID 26358042)
- the compound inhibits the reaction [Oligomycins promotes the reaction [Glucose results in decreased aerobic respiration]], in RAW 264.7 Cells (PMID 26358042)
- the compound inhibits the reaction [Oligomycins results in decreased aerobic respiration], in Macrophages, Cells, Cultured (PMID 26358042)
- the compound inhibits the reaction [Oligomycins results in decreased aerobic respiration], in RAW 264.7 Cells (PMID 26358042)
- Lipopolysaccharides inhibits the reaction [the compound inhibits the reaction [Oligomycins promotes the reaction [Glucose results in decreased aerobic respiration]]], in Macrophages, Cells, Cultured (PMID 26358042)
- Lipopolysaccharides inhibits the reaction [the compound inhibits the reaction [Oligomycins results in decreased aerobic respiration]], in Macrophages, Cells, Cultured (PMID 26358042)
- the compound results in increased ATP metabolic process, in Myocytes, Cardiac, Cells, Cultured (PMID 11390963)
- [the compound results in increased ATP metabolic process] which results in increased abundance of Adenosine Diphosphate, in Myocytes, Cardiac, Cells, Cultured (PMID 11390963)
- the compound affects cellular heat acclimation, in Mammary Glands, Animal, Cells, Cultured (PMID 3487525)
- the compound results in increased entry of bacterium into host cell, in Colon, Intestinal Mucosa (PMID 28450277)
- NOD2 gene mutant form promotes the reaction [the compound results in increased entry of bacterium into host cell], in Colon, Intestinal Mucosa (PMID 28450277)
- the compound inhibits the reaction [Oligomycins results in decreased glycolytic process], in Macrophages, Cells, Cultured (PMID 26358042)
- the compound inhibits the reaction [Oligomycins results in decreased glycolytic process], in RAW 264.7 Cells (PMID 26358042)
- Lipopolysaccharides inhibits the reaction [the compound inhibits the reaction [Oligomycins results in decreased glycolytic process]], in Macrophages, Cells, Cultured (PMID 26358042)
- the compound inhibits the reaction [Adenosine Triphosphate results in increased negative regulation of inward rectifier potassium channel activity], in Myocytes, Cardiac, Cells, Cultured (PMID 11390963)
- AK1 gene mutant form inhibits the reaction [the compound inhibits the reaction [Adenosine Triphosphate results in increased negative regulation of inward rectifier potassium channel activity]], in Myocytes, Cardiac, Cells, Cultured (PMID 11390963)
- AK1 gene mutant form inhibits the reaction [P(1),P(5)-di(adenosine-5'-)pentaphosphate inhibits the reaction [the compound inhibits the reaction [Adenosine Triphosphate results in increased negative regulation of inward rectifier potassium channel activity]]], in Myocytes, Cardiac, Cells, Cultured (PMID 11390963)
- Creatine metabolite inhibits the reaction [the compound inhibits the reaction [Adenosine Triphosphate results in increased negative regulation of inward rectifier potassium channel activity]], in Myocytes, Cardiac, Cells, Cultured (PMID 11390963)
- Oligomycins inhibits the reaction [the compound inhibits the reaction [Adenosine Triphosphate results in increased negative regulation of inward rectifier potassium channel activity]], in Myocytes, Cardiac, Cells, Cultured (PMID 11390963)
- P(1),P(5)-di(adenosine-5'-)pentaphosphate inhibits the reaction [the compound inhibits the reaction [Adenosine Triphosphate results in increased negative regulation of inward rectifier potassium channel activity]], in Myocytes, Cardiac, Cells, Cultured (PMID 11390963)
- the compound results in decreased stem cell differentiation, in Embryo, Mammalian, Cell Line, Embryoid Bodies (PMID 32205227)
- the compound results in increased transepithelial migration of symbiont in host, in Colon, Intestinal Mucosa (PMID 28450277)
- NOD2 gene mutant form promotes the reaction [the compound results in increased transepithelial migration of symbiont in host], in Colon, Intestinal Mucosa (PMID 28450277)

Compound: 2,4-Dinitrophenol (MeSH D019297)
